Pathway figure: CELF2 affects ferroptosis through the MAPK signalling pathway
Paper: Role of CELF2 in ferroptosis: Potential targets for cancer therapy (Review). Jiahao Li, et al. Int J Mol Med. 2023 Oct;52(4). PMC10500222, F1
Text mining of the figure suggests these Homo sapiens genes: CELF2, GLS, NFATC1, NCOA4, NR4A1, WDR76, ACSL4, ALOXE3, TFRC, ARF6, GPX4, SLC7A11

Caption: CELF2 affects ferroptosis through the MAPK signalling pathway. CELF2, CUGBP, ELAV-like family number 2; MAPK, mitogen-activated protein kinase; NFATc1, nuclear factor of activated T-cell c1; ERK, extracellular signal-regulated kinase; FAM198B, family with sequence similarity 198, member B; FBW7, F-box and WD repeat domain-containing 7; PLD, phospholipase D; GLS, glutaminase; NR4A1, nuclear receptor subfamily 4 group A member 1; LSH, lymphoid specific helicase; WDR76, WD40-repeat protein 76; NRF2, nuclear factor E2-related factor 2; ARF6, ADP-ribosylation factor 6; YAP, yes-associated protein; SCD1, stearoyl-CoA desaturase 1; ACSL4, acyl-CoA synthetase long-chain family member 4; ALOXE3, arachidonate lipoxygenase 3; TFRC, transferrin receptor protein; GPX4, glutathione peroxidase 4; SLC7A11, solute carrier family 7 member 11
